# Glycerol-3-phosphate dehydrogenase [NAD+], cytoplasmic (gene GPD1, UniProt Q5EA88, BMDBP00931) (part 26 of 47)

Organism: Bos taurus

## Pathways
De Novo Triacylglycerol Biosynthesis TG(18:0/20:0/22:5(7Z,10Z,13Z,16Z,19Z)) (SMP0074708); De Novo Triacylglycerol Biosynthesis TG(18:0/20:0/22:6(4Z,7Z,10Z,13Z,16Z,19Z)) (SMP0074709); De Novo Triacylglycerol Biosynthesis TG(18:0/20:0/24:0) (SMP0074710); De Novo Triacylglycerol Biosynthesis TG(18:0/20:0/24:1(15Z)) (SMP0074711); De Novo Triacylglycerol Biosynthesis TG(18:0/20:1(11Z)/20:1(11Z)) (SMP0074712); De Novo Triacylglycerol Biosynthesis TG(18:0/20:1(11Z)/20:2(11Z,14Z)) (SMP0074713); De Novo Triacylglycerol Biosynthesis TG(18:0/20:1(11Z)/20:3(5Z,8Z,11Z)) (SMP0074714); De Novo Triacylglycerol Biosynthesis TG(18:0/20:1(11Z)/20:3(8Z,11Z,14Z)) (SMP0074715); De Novo Triacylglycerol Biosynthesis TG(18:0/20:1(11Z)/20:4(5Z,8Z,11Z,14Z)) (SMP0074716); De Novo Triacylglycerol Biosynthesis TG(18:0/20:1(11Z)/20:4(8Z,11Z,14Z,17Z)) (SMP0074717); De Novo Triacylglycerol Biosynthesis TG(18:0/20:1(11Z)/20:5(5Z,8Z,11Z,14Z,17Z)) (SMP0074718); De Novo Triacylglycerol Biosynthesis TG(18:0/20:1(11Z)/22:0) (SMP0074719); De Novo Triacylglycerol Biosynthesis TG(18:0/20:1(11Z)/22:1(13Z)) (SMP0074720); De Novo Triacylglycerol Biosynthesis TG(18:0/20:1(11Z)/22:2(13Z,16Z)) (SMP0074721); De Novo Triacylglycerol Biosynthesis TG(18:0/20:1(11Z)/22:4(7Z,10Z,13Z,16Z)) (SMP0074722); De Novo Triacylglycerol Biosynthesis TG(18:0/20:1(11Z)/22:5(4Z,7Z,10Z,13Z,16Z)) (SMP0074723); De Novo Triacylglycerol Biosynthesis TG(18:0/20:1(11Z)/22:5(7Z,10Z,13Z,16Z,19Z)) (SMP0074724); De Novo Triacylglycerol Biosynthesis TG(18:0/20:1(11Z)/22:6(4Z,7Z,10Z,13Z,16Z,19Z)) (SMP0074725); De Novo Triacylglycerol Biosynthesis TG(18:0/20:1(11Z)/24:0) (SMP0074726); De Novo Triacylglycerol Biosynthesis TG(18:0/20:1(11Z)/24:1(15Z)) (SMP0074727); De Novo Triacylglycerol Biosynthesis TG(18:0/20:2(11Z,14Z)/20:2(11Z,14Z)) (SMP0074728); De Novo Triacylglycerol Biosynthesis TG(18:0/20:2(11Z,14Z)/20:3(5Z,8Z,11Z)) (SMP0074729); De Novo Triacylglycerol Biosynthesis TG(18:0/20:2(11Z,14Z)/20:3(8Z,11Z,14Z)) (SMP0074730); De Novo Triacylglycerol Biosynthesis TG(18:0/20:2(11Z,14Z)/20:4(5Z,8Z,11Z,14Z)) (SMP0074731); De Novo Triacylglycerol Biosynthesis TG(18:0/20:2(11Z,14Z)/20:4(8Z,11Z,14Z,17Z)) (SMP0074732); De Novo Triacylglycerol Biosynthesis TG(18:0/20:2(11Z,14Z)/20:5(5Z,8Z,11Z,14Z,17Z)) (SMP0074733); De Novo Triacylglycerol Biosynthesis TG(18:0/20:2(11Z,14Z)/22:0) (SMP0074734); De Novo Triacylglycerol Biosynthesis TG(18:0/20:2(11Z,14Z)/22:1(13Z)) (SMP0074735); De Novo Triacylglycerol Biosynthesis TG(18:0/20:2(11Z,14Z)/22:2(13Z,16Z)) (SMP0074736); De Novo Triacylglycerol Biosynthesis TG(18:0/20:2(11Z,14Z)/22:4(7Z,10Z,13Z,16Z)) (SMP0074737); De Novo Triacylglycerol Biosynthesis TG(18:0/20:2(11Z,14Z)/22:5(4Z,7Z,10Z,13Z,16Z)) (SMP0074738); De Novo Triacylglycerol Biosynthesis TG(18:0/20:2(11Z,14Z)/22:5(7Z,10Z,13Z,16Z,19Z)) (SMP0074739); De Novo Triacylglycerol Biosynthesis TG(18:0/20:2(11Z,14Z)/22:6(4Z,7Z,10Z,13Z,16Z,19Z)) (SMP0074740); De Novo Triacylglycerol Biosynthesis TG(18:0/20:2(11Z,14Z)/24:0) (SMP0074741); De Novo Triacylglycerol Biosynthesis TG(18:0/20:2(11Z,14Z)/24:1(15Z)) (SMP0074742); De Novo Triacylglycerol Biosynthesis TG(18:0/20:3(5Z,8Z,11Z)/20:3(5Z,8Z,11Z)) (SMP0074743); De Novo Triacylglycerol Biosynthesis TG(18:0/20:3(5Z,8Z,11Z)/20:3(8Z,11Z,14Z)) (SMP0074744); De Novo Triacylglycerol Biosynthesis TG(18:0/20:3(5Z,8Z,11Z)/20:4(5Z,8Z,11Z,14Z)) (SMP0074745); De Novo Triacylglycerol Biosynthesis TG(18:0/20:3(5Z,8Z,11Z)/20:4(8Z,11Z,14Z,17Z)) (SMP0074746); De Novo Triacylglycerol Biosynthesis TG(18:0/20:3(5Z,8Z,11Z)/20:5(5Z,8Z,11Z,14Z,17Z)) (SMP0074747); De Novo Triacylglycerol Biosynthesis TG(18:0/20:3(5Z,8Z,11Z)/22:0) (SMP0074748); De Novo Triacylglycerol Biosynthesis TG(18:0/20:3(5Z,8Z,11Z)/22:1(13Z)) (SMP0074749); De Novo Triacylglycerol Biosynthesis TG(18:0/20:3(5Z,8Z,11Z)/22:2(13Z,16Z)) (SMP0074750); De Novo Triacylglycerol Biosynthesis TG(18:0/20:3(5Z,8Z,11Z)/22:4(7Z,10Z,13Z,16Z)) (SMP0074751); De Novo Triacylglycerol Biosynthesis TG(18:0/20:3(5Z,8Z,11Z)/22:5(4Z,7Z,10Z,13Z,16Z)) (SMP0074752); De Novo Triacylglycerol Biosynthesis TG(18:0/20:3(5Z,8Z,11Z)/22:5(7Z,10Z,13Z,16Z,19Z)) (SMP0074753); De Novo Triacylglycerol Biosynthesis TG(18:0/20:3(5Z,8Z,11Z)/22:6(4Z,7Z,10Z,13Z,16Z,19Z)) (SMP0074754); De Novo Triacylglycerol Biosynthesis TG(18:0/20:3(5Z,8Z,11Z)/24:0) (SMP0074756); De Novo Triacylglycerol Biosynthesis TG(18:0/20:3(5Z,8Z,11Z)/24:1(15Z)) (SMP0074757); De Novo Triacylglycerol Biosynthesis TG(18:0/20:3(8Z,11Z,14Z)/20:3(8Z,11Z,14Z)) (SMP0074758); De Novo Triacylglycerol Biosynthesis TG(18:0/20:3(8Z,11Z,14Z)/20:4(5Z,8Z,11Z,14Z)) (SMP0074759); De Novo Triacylglycerol Biosynthesis TG(18:0/20:3(8Z,11Z,14Z)/20:4(8Z,11Z,14Z,17Z)) (SMP0074760); De Novo Triacylglycerol Biosynthesis TG(18:0/20:3(8Z,11Z,14Z)/20:5(5Z,8Z,11Z,14Z,17Z)) (SMP0074761); De Novo Triacylglycerol Biosynthesis TG(18:0/20:3(8Z,11Z,14Z)/22:0) (SMP0074762); De Novo Triacylglycerol Biosynthesis TG(18:0/20:3(8Z,11Z,14Z)/22:1(13Z)) (SMP0074763); De Novo Triacylglycerol Biosynthesis TG(18:0/20:3(8Z,11Z,14Z)/22:2(13Z,16Z)) (SMP0074764); De Novo Triacylglycerol Biosynthesis TG(18:0/20:3(8Z,11Z,14Z)/22:4(7Z,10Z,13Z,16Z)) (SMP0074765); De Novo Triacylglycerol Biosynthesis TG(18:0/20:3(8Z,11Z,14Z)/22:5(4Z,7Z,10Z,13Z,16Z)) (SMP0074766); De Novo Triacylglycerol Biosynthesis TG(18:0/20:3(8Z,11Z,14Z)/22:5(7Z,10Z,13Z,16Z,19Z)) (SMP0074767); De Novo Triacylglycerol Biosynthesis TG(18:0/20:3(8Z,11Z,14Z)/22:6(4Z,7Z,10Z,13Z,16Z,19Z)) (SMP0074768); De Novo Triacylglycerol Biosynthesis TG(18:0/20:3(8Z,11Z,14Z)/24:0) (SMP0074769); De Novo Triacylglycerol Biosynthesis TG(18:0/20:3(8Z,11Z,14Z)/24:1(15Z)) (SMP0074770); De Novo Triacylglycerol Biosynthesis TG(18:0/20:4(5Z,8Z,11Z,14Z)/20:4(5Z,8Z,11Z,14Z)) (SMP0074771); De Novo Triacylglycerol Biosynthesis TG(18:0/20:4(5Z,8Z,11Z,14Z)/20:4(8Z,11Z,14Z,17Z)) (SMP0074772); De Novo Triacylglycerol Biosynthesis TG(18:0/20:4(5Z,8Z,11Z,14Z)/20:5(5Z,8Z,11Z,14Z,17Z)) (SMP0074773); De Novo Triacylglycerol Biosynthesis TG(18:0/20:4(5Z,8Z,11Z,14Z)/22:0) (SMP0074774); De Novo Triacylglycerol Biosynthesis TG(18:0/20:4(5Z,8Z,11Z,14Z)/22:1(13Z)) (SMP0074775); De Novo Triacylglycerol Biosynthesis TG(18:0/20:4(5Z,8Z,11Z,14Z)/22:2(13Z,16Z)) (SMP0074776); De Novo Triacylglycerol Biosynthesis TG(18:0/20:4(5Z,8Z,11Z,14Z)/22:4(7Z,10Z,13Z,16Z)) (SMP0074777); De Novo Triacylglycerol Biosynthesis TG(18:0/20:4(5Z,8Z,11Z,14Z)/22:5(4Z,7Z,10Z,13Z,16Z)) (SMP0074778); De Novo Triacylglycerol Biosynthesis TG(18:0/20:4(5Z,8Z,11Z,14Z)/22:5(7Z,10Z,13Z,16Z,19Z)) (SMP0074779); De Novo Triacylglycerol Biosynthesis TG(18:0/20:4(5Z,8Z,11Z,14Z)/22:6(4Z,7Z,10Z,13Z,16Z,19Z)) (SMP0074780); De Novo Triacylglycerol Biosynthesis TG(18:0/20:4(5Z,8Z,11Z,14Z)/24:0) (SMP0074781); De Novo Triacylglycerol Biosynthesis TG(18:0/20:4(5Z,8Z,11Z,14Z)/24:1(15Z)) (SMP0074782); De Novo Triacylglycerol Biosynthesis TG(18:0/20:4(8Z,11Z,14Z,17Z)/20:4(8Z,11Z,14Z,17Z)) (SMP0074783); De Novo Triacylglycerol Biosynthesis TG(18:0/20:4(8Z,11Z,14Z,17Z)/20:5(5Z,8Z,11Z,14Z,17Z)) (SMP0074784); De Novo Triacylglycerol Biosynthesis TG(18:0/20:4(8Z,11Z,14Z,17Z)/22:0) (SMP0074785); De Novo Triacylglycerol Biosynthesis TG(18:0/20:4(8Z,11Z,14Z,17Z)/22:1(13Z)) (SMP0074786); De Novo Triacylglycerol Biosynthesis TG(18:0/20:4(8Z,11Z,14Z,17Z)/22:2(13Z,16Z)) (SMP0074787); De Novo Triacylglycerol Biosynthesis TG(18:0/20:4(8Z,11Z,14Z,17Z)/22:4(7Z,10Z,13Z,16Z)) (SMP0074788); De Novo Triacylglycerol Biosynthesis TG(18:0/20:4(8Z,11Z,14Z,17Z)/22:5(4Z,7Z,10Z,13Z,16Z)) (SMP0074789); De Novo Triacylglycerol Biosynthesis TG(18:0/20:4(8Z,11Z,14Z,17Z)/22:5(7Z,10Z,13Z,16Z,19Z)) (SMP0074790); De Novo Triacylglycerol Biosynthesis TG(18:0/20:4(8Z,11Z,14Z,17Z)/22:6(4Z,7Z,10Z,13Z,16Z,19Z)) (SMP0074791); De Novo Triacylglycerol Biosynthesis TG(18:0/20:4(8Z,11Z,14Z,17Z)/24:0) (SMP0074792); De Novo Triacylglycerol Biosynthesis TG(18:0/20:4(8Z,11Z,14Z,17Z)/24:1(15Z)) (SMP0074793); De Novo Triacylglycerol Biosynthesis TG(18:0/20:5(5Z,8Z,11Z,14Z,17Z)/20:5(5Z,8Z,11Z,14Z,17Z)) (SMP0074794); De Novo Triacylglycerol Biosynthesis TG(18:0/20:5(5Z,8Z,11Z,14Z,17Z)/22:0) (SMP0074795); De Novo Triacylglycerol Biosynthesis TG(18:0/20:5(5Z,8Z,11Z,14Z,17Z)/22:1(13Z)) (SMP0074796); De Novo Triacylglycerol Biosynthesis TG(18:0/20:5(5Z,8Z,11Z,14Z,17Z)/22:2(13Z,16Z)) (SMP0074797); De Novo Triacylglycerol Biosynthesis TG(18:0/20:5(5Z,8Z,11Z,14Z,17Z)/22:4(7Z,10Z,13Z,16Z)) (SMP0074798); De Novo Triacylglycerol Biosynthesis TG(18:0/20:5(5Z,8Z,11Z,14Z,17Z)/22:5(4Z,7Z,10Z,13Z,16Z)) (SMP0074799); De Novo Triacylglycerol Biosynthesis TG(18:0/20:5(5Z,8Z,11Z,14Z,17Z)/22:5(7Z,10Z,13Z,16Z,19Z)) (SMP0074800); De Novo Triacylglycerol Biosynthesis TG(18:0/20:5(5Z,8Z,11Z,14Z,17Z)/22:6(4Z,7Z,10Z,13Z,16Z,19Z)) (SMP0074801); De Novo Triacylglycerol Biosynthesis TG(18:0/20:5(5Z,8Z,11Z,14Z,17Z)/24:0) (SMP0074802); De Novo Triacylglycerol Biosynthesis TG(18:0/20:5(5Z,8Z,11Z,14Z,17Z)/24:1(15Z)) (SMP0074803); De Novo Triacylglycerol Biosynthesis TG(18:0/22:0/22:0) (SMP0074804); De Novo Triacylglycerol Biosynthesis TG(18:0/22:0/22:1(13Z)) (SMP0074805); De Novo Triacylglycerol Biosynthesis TG(18:0/22:0/22:2(13Z,16Z)) (SMP0074806); De Novo Triacylglycerol Biosynthesis TG(18:0/22:0/22:4(7Z,10Z,13Z,16Z)) (SMP0074807); De Novo Triacylglycerol Biosynthesis TG(18:0/22:0/22:5(4Z,7Z,10Z,13Z,16Z)) (SMP0074808); De Novo Triacylglycerol Biosynthesis TG(18:0/22:0/22:5(7Z,10Z,13Z,16Z,19Z)) (SMP0074809); De Novo Triacylglycerol Biosynthesis TG(18:0/22:0/22:6(4Z,7Z,10Z,13Z,16Z,19Z)) (SMP0074810); De Novo Triacylglycerol Biosynthesis TG(18:0/22:0/24:0) (SMP0074811); De Novo Triacylglycerol Biosynthesis TG(18:0/22:0/24:1(15Z)) (SMP0074812); De Novo Triacylglycerol Biosynthesis TG(18:0/22:1(13Z)/22:1(13Z)) (SMP0074813); De Novo Triacylglycerol Biosynthesis TG(18:0/22:1(13Z)/22:2(13Z,16Z)) (SMP0074814); De Novo Triacylglycerol Biosynthesis TG(18:0/22:1(13Z)/22:4(7Z,10Z,13Z,16Z)) (SMP0074815); De Novo Triacylglycerol Biosynthesis TG(18:0/22:1(13Z)/22:5(4Z,7Z,10Z,13Z,16Z)) (SMP0074816); De Novo Triacylglycerol Biosynthesis TG(18:0/22:1(13Z)/22:5(7Z,10Z,13Z,16Z,19Z)) (SMP0074817); De Novo Triacylglycerol Biosynthesis TG(18:0/22:1(13Z)/22:6(4Z,7Z,10Z,13Z,16Z,19Z)) (SMP0074818); De Novo Triacylglycerol Biosynthesis TG(18:0/22:1(13Z)/24:0) (SMP0074819); De Novo Triacylglycerol Biosynthesis TG(18:0/22:1(13Z)/24:1(15Z)) (SMP0074820); De Novo Triacylglycerol Biosynthesis TG(18:0/22:2(13Z,16Z)/22:2(13Z,16Z)) (SMP0074821); De Novo Triacylglycerol Biosynthesis TG(18:0/22:2(13Z,16Z)/22:4(7Z,10Z,13Z,16Z)) (SMP0074822); De Novo Triacylglycerol Biosynthesis TG(18:0/22:2(13Z,16Z)/22:5(4Z,7Z,10Z,13Z,16Z)) (SMP0074823); De Novo Triacylglycerol Biosynthesis TG(18:0/22:2(13Z,16Z)/22:5(7Z,10Z,13Z,16Z,19Z)) (SMP0074824); De Novo Triacylglycerol Biosynthesis TG(18:0/22:2(13Z,16Z)/22:6(4Z,7Z,10Z,13Z,16Z,19Z)) (SMP0074825); De Novo Triacylglycerol Biosynthesis TG(18:0/22:2(13Z,16Z)/24:0) (SMP0074826); De Novo Triacylglycerol Biosynthesis TG(18:0/22:2(13Z,16Z)/24:1(15Z)) (SMP0074827); De Novo Triacylglycerol Biosynthesis TG(18:0/22:4(7Z,10Z,13Z,16Z)/22:4(7Z,10Z,13Z,16Z)) (SMP0074828); De Novo Triacylglycerol Biosynthesis TG(18:0/22:4(7Z,10Z,13Z,16Z)/22:5(4Z,7Z,10Z,13Z,16Z)) (SMP0074829); De Novo Triacylglycerol Biosynthesis TG(18:0/22:4(7Z,10Z,13Z,16Z)/22:5(7Z,10Z,13Z,16Z,19Z)) (SMP0074830); De Novo Triacylglycerol Biosynthesis TG(18:0/22:4(7Z,10Z,13Z,16Z)/22:6(4Z,7Z,10Z,13Z,16Z,19Z)) (SMP0074831); De Novo Triacylglycerol Biosynthesis TG(18:0/22:4(7Z,10Z,13Z,16Z)/24:0) (SMP0074832); De Novo Triacylglycerol Biosynthesis TG(18:0/22:4(7Z,10Z,13Z,16Z)/24:1(15Z)) (SMP0074833); De Novo Triacylglycerol Biosynthesis TG(18:0/22:5(4Z,7Z,10Z,13Z,16Z)/22:5(4Z,7Z,10Z,13Z,16Z)) (SMP0074834); De Novo Triacylglycerol Biosynthesis TG(18:0/22:5(4Z,7Z,10Z,13Z,16Z)/22:5(7Z,10Z,13Z,16Z,19Z)) (SMP0074835); De Novo Triacylglycerol Biosynthesis TG(18:0/22:5(4Z,7Z,10Z,13Z,16Z)/22:6(4Z,7Z,10Z,13Z,16Z,19Z)) (SMP0074836); De Novo Triacylglycerol Biosynthesis TG(18:0/22:5(4Z,7Z,10Z,13Z,16Z)/24:0) (SMP0074837); De Novo Triacylglycerol Biosynthesis TG(18:0/22:5(4Z,7Z,10Z,13Z,16Z)/24:1(15Z)) (SMP0074838); De Novo Triacylglycerol Biosynthesis TG(18:0/22:5(7Z,10Z,13Z,16Z,19Z)/22:5(7Z,10Z,13Z,16Z,19Z)) (SMP0074839); De Novo Triacylglycerol Biosynthesis TG(18:0/22:5(7Z,10Z,13Z,16Z,19Z)/22:6(4Z,7Z,10Z,13Z,16Z,19Z)) (SMP0074840); De Novo Triacylglycerol Biosynthesis TG(18:0/22:5(7Z,10Z,13Z,16Z,19Z)/24:0) (SMP0074841); De Novo Triacylglycerol Biosynthesis TG(18:0/22:5(7Z,10Z,13Z,16Z,19Z)/24:1(15Z)) (SMP0074842); De Novo Triacylglycerol Biosynthesis TG(18:0/22:6(4Z,7Z,10Z,13Z,16Z,19Z)/22:6(4Z,7Z,10Z,13Z,16Z,19Z)) (SMP0074843); De Novo Triacylglycerol Biosynthesis TG(18:0/22:6(4Z,7Z,10Z,13Z,16Z,19Z)/24:0) (SMP0074844); De Novo Triacylglycerol Biosynthesis TG(18:0/22:6(4Z,7Z,10Z,13Z,16Z,19Z)/24:1(15Z)) (SMP0074845); De Novo Triacylglycerol Biosynthesis TG(18:0/24:0/24:0) (SMP0074846); De Novo Triacylglycerol Biosynthesis TG(18:0/24:0/24:1(15Z)) (SMP0074847); De Novo Triacylglycerol Biosynthesis TG(18:0/24:1(15Z)/24:1(15Z)) (SMP0074848); De Novo Triacylglycerol Biosynthesis TG(18:1(11Z)/18:1(11Z)/18:1(11Z)) (SMP0074849); De Novo Triacylglycerol Biosynthesis TG(18:1(11Z)/18:1(11Z)/18:1(9Z)) (SMP0074850); De Novo Triacylglycerol Biosynthesis TG(18:1(11Z)/18:1(11Z)/18:2(9Z,12Z)) (SMP0074851); De Novo Triacylglycerol Biosynthesis TG(18:1(11Z)/18:1(11Z)/18:3(6Z,9Z,12Z)) (SMP0074852); De Novo Triacylglycerol Biosynthesis TG(18:1(11Z)/18:1(11Z)/18:3(9Z,12Z,15Z)) (SMP0074853); De Novo Triacylglycerol Biosynthesis TG(18:1(11Z)/18:1(11Z)/18:4(6Z,9Z,12Z,15Z)) (SMP0074854); De Novo Triacylglycerol Biosynthesis TG(18:1(11Z)/18:1(11Z)/20:0) (SMP0074855); De Novo Triacylglycerol Biosynthesis TG(18:1(11Z)/18:1(11Z)/20:1(11Z)) (SMP0074856); De Novo Triacylglycerol Biosynthesis TG(18:1(11Z)/18:1(11Z)/20:2(11Z,14Z)) (SMP0074857); De Novo Triacylglycerol Biosynthesis TG(18:1(11Z)/18:1(11Z)/20:3(5Z,8Z,11Z)) (SMP0074858); De Novo Triacylglycerol Biosynthesis TG(18:1(11Z)/18:1(11Z)/20:3(8Z,11Z,14Z)) (SMP0074859); De Novo Triacylglycerol Biosynthesis TG(18:1(11Z)/18:1(11Z)/20:4(5Z,8Z,11Z,14Z)) (SMP0074860); De Novo Triacylglycerol Biosynthesis TG(18:1(11Z)/18:1(11Z)/20:4(8Z,11Z,14Z,17Z)) (SMP0074861); De Novo Triacylglycerol Biosynthesis TG(18:1(11Z)/18:1(11Z)/20:5(5Z,8Z,11Z,14Z,17Z)) (SMP0074862); De Novo Triacylglycerol Biosynthesis TG(18:1(11Z)/18:1(11Z)/22:0) (SMP0074863); De Novo Triacylglycerol Biosynthesis TG(18:1(11Z)/18:1(11Z)/22:1(13Z)) (SMP0074864); De Novo Triacylglycerol Biosynthesis TG(18:1(11Z)/18:1(11Z)/22:2(13Z,16Z)) (SMP0074865); De Novo Triacylglycerol Biosynthesis TG(18:1(11Z)/18:1(11Z)/22:4(7Z,10Z,13Z,16Z)) (SMP0074866); De Novo Triacylglycerol Biosynthesis TG(18:1(11Z)/18:1(11Z)/22:5(4Z,7Z,10Z,13Z,16Z)) (SMP0074867); De Novo Triacylglycerol Biosynthesis TG(18:1(11Z)/18:1(11Z)/22:5(7Z,10Z,13Z,16Z,19Z)) (SMP0074868); De Novo Triacylglycerol Biosynthesis TG(18:1(11Z)/18:1(11Z)/22:6(4Z,7Z,10Z,13Z,16Z,19Z)) (SMP0074869); De Novo Triacylglycerol Biosynthesis TG(18:1(11Z)/18:1(11Z)/24:0) (SMP0074870); De Novo Triacylglycerol Biosynthesis TG(18:1(11Z)/18:1(11Z)/24:1(15Z)) (SMP0074871); De Novo Triacylglycerol Biosynthesis TG(18:1(11Z)/18:1(9Z)/18:1(9Z)) (SMP0074872); De Novo Triacylglycerol Biosynthesis TG(18:1(11Z)/18:1(9Z)/18:2(9Z,12Z)) (SMP0074873); De Novo Triacylglycerol Biosynthesis TG(18:1(11Z)/18:1(9Z)/18:3(6Z,9Z,12Z)) (SMP0074874); De Novo Triacylglycerol Biosynthesis TG(18:1(11Z)/18:1(9Z)/18:3(9Z,12Z,15Z)) (SMP0074875); De Novo Triacylglycerol Biosynthesis TG(18:1(11Z)/18:1(9Z)/18:4(6Z,9Z,12Z,15Z)) (SMP0074876); De Novo Triacylglycerol Biosynthesis TG(18:1(11Z)/18:1(9Z)/20:0) (SMP0074877); De Novo Triacylglycerol Biosynthesis TG(18:1(11Z)/18:1(9Z)/20:1(11Z)) (SMP0074878); De Novo Triacylglycerol Biosynthesis TG(18:1(11Z)/18:1(9Z)/20:2(11Z,14Z)) (SMP0074879); De Novo Triacylglycerol Biosynthesis TG(18:1(11Z)/18:1(9Z)/20:3(5Z,8Z,11Z)) (SMP0074880); De Novo Triacylglycerol Biosynthesis TG(18:1(11Z)/18:1(9Z)/20:3(8Z,11Z,14Z)) (SMP0074881); De Novo Triacylglycerol Biosynthesis TG(18:1(11Z)/18:1(9Z)/20:4(5Z,8Z,11Z,14Z)) (SMP0074882); De Novo Triacylglycerol Biosynthesis TG(18:1(11Z)/18:1(9Z)/20:4(8Z,11Z,14Z,17Z)) (SMP0074883); De Novo Triacylglycerol Biosynthesis TG(18:1(11Z)/18:1(9Z)/20:5(5Z,8Z,11Z,14Z,17Z)) (SMP0074884); De Novo Triacylglycerol Biosynthesis TG(18:1(11Z)/18:1(9Z)/22:0) (SMP0074885); De Novo Triacylglycerol Biosynthesis TG(18:1(11Z)/18:1(9Z)/22:1(13Z)) (SMP0074886); De Novo Triacylglycerol Biosynthesis TG(18:1(11Z)/18:1(9Z)/22:2(13Z,16Z)) (SMP0074887); De Novo Triacylglycerol Biosynthesis TG(18:1(11Z)/18:1(9Z)/22:4(7Z,10Z,13Z,16Z)) (SMP0074888); De Novo Triacylglycerol Biosynthesis TG(18:1(11Z)/18:1(9Z)/22:5(4Z,7Z,10Z,13Z,16Z)) (SMP0074889); De Novo Triacylglycerol Biosynthesis TG(18:1(11Z)/18:1(9Z)/22:5(7Z,10Z,13Z,16Z,19Z)) (SMP0074890); De Novo Triacylglycerol Biosynthesis TG(18:1(11Z)/18:1(9Z)/22:6(4Z,7Z,10Z,13Z,16Z,19Z)) (SMP0074891); De Novo Triacylglycerol Biosynthesis TG(18:1(11Z)/18:1(9Z)/24:0) (SMP0074892); De Novo Triacylglycerol Biosynthesis TG(18:1(11Z)/18:1(9Z)/24:1(15Z)) (SMP0074893); De Novo Triacylglycerol Biosynthesis TG(18:1(11Z)/18:2(9Z,12Z)/18:2(9Z,12Z)) (SMP0074894); De Novo Triacylglycerol Biosynthesis TG(18:1(11Z)/18:2(9Z,12Z)/18:3(6Z,9Z,12Z)) (SMP0074895); De Novo Triacylglycerol Biosynthesis TG(18:1(11Z)/18:2(9Z,12Z)/18:3(9Z,12Z,15Z)) (SMP0074896); De Novo Triacylglycerol Biosynthesis TG(18:1(11Z)/18:2(9Z,12Z)/18:4(6Z,9Z,12Z,15Z)) (SMP0074897); De Novo Triacylglycerol Biosynthesis TG(18:1(11Z)/18:2(9Z,12Z)/20:0) (SMP0074898); De Novo Triacylglycerol Biosynthesis TG(18:1(11Z)/18:2(9Z,12Z)/20:1(11Z)) (SMP0074899); De Novo Triacylglycerol Biosynthesis TG(18:1(11Z)/18:2(9Z,12Z)/20:2(11Z,14Z)) (SMP0074900); De Novo Triacylglycerol Biosynthesis TG(18:1(11Z)/18:2(9Z,12Z)/20:3(5Z,8Z,11Z)) (SMP0074901); De Novo Triacylglycerol Biosynthesis TG(18:1(11Z)/18:2(9Z,12Z)/20:3(8Z,11Z,14Z)) (SMP0074902); De Novo Triacylglycerol Biosynthesis TG(18:1(11Z)/18:2(9Z,12Z)/20:4(5Z,8Z,11Z,14Z)) (SMP0074903); De Novo Triacylglycerol Biosynthesis TG(18:1(11Z)/18:2(9Z,12Z)/20:4(8Z,11Z,14Z,17Z)) (SMP0074904); De Novo Triacylglycerol Biosynthesis TG(18:1(11Z)/18:2(9Z,12Z)/20:5(5Z,8Z,11Z,14Z,17Z)) (SMP0074905); De Novo Triacylglycerol Biosynthesis TG(18:1(11Z)/18:2(9Z,12Z)/22:0) (SMP0074906); De Novo Triacylglycerol Biosynthesis TG(18:1(11Z)/18:2(9Z,12Z)/22:1(13Z)) (SMP0074907); De Novo Triacylglycerol Biosynthesis TG(18:1(11Z)/18:2(9Z,12Z)/22:2(13Z,16Z)) (SMP0074908); De Novo Triacylglycerol Biosynthesis TG(18:1(11Z)/18:2(9Z,12Z)/22:4(7Z,10Z,13Z,16Z)) (SMP0074909); De Novo Triacylglycerol Biosynthesis TG(18:1(11Z)/18:2(9Z,12Z)/22:5(4Z,7Z,10Z,13Z,16Z)) (SMP0074910); De Novo Triacylglycerol Biosynthesis TG(18:1(11Z)/18:2(9Z,12Z)/22:5(7Z,10Z,13Z,16Z,19Z)) (SMP0074911); De Novo Triacylglycerol Biosynthesis TG(18:1(11Z)/18:2(9Z,12Z)/22:6(4Z,7Z,10Z,13Z,16Z,19Z)) (SMP0074912); De Novo Triacylglycerol Biosynthesis TG(18:1(11Z)/18:2(9Z,12Z)/24:0) (SMP0074913); De Novo Triacylglycerol Biosynthesis TG(18:1(11Z)/18:2(9Z,12Z)/24:1(15Z)) (SMP0074914); De Novo Triacylglycerol Biosynthesis TG(18:1(11Z)/18:3(6Z,9Z,12Z)/18:3(6Z,9Z,12Z)) (SMP0074915); De Novo Triacylglycerol Biosynthesis TG(18:1(11Z)/18:3(6Z,9Z,12Z)/18:3(9Z,12Z,15Z)) (SMP0074916); De Novo Triacylglycerol Biosynthesis TG(18:1(11Z)/18:3(6Z,9Z,12Z)/18:4(6Z,9Z,12Z,15Z)) (SMP0074917); De Novo Triacylglycerol Biosynthesis TG(18:1(11Z)/18:3(6Z,9Z,12Z)/20:0) (SMP0074918); De Novo Triacylglycerol Biosynthesis TG(18:1(11Z)/18:3(6Z,9Z,12Z)/20:1(11Z)) (SMP0074919); De Novo Triacylglycerol Biosynthesis TG(18:1(11Z)/18:3(6Z,9Z,12Z)/20:2(11Z,14Z)) (SMP0074920); De Novo Triacylglycerol Biosynthesis TG(18:1(11Z)/18:3(6Z,9Z,12Z)/20:3(5Z,8Z,11Z)) (SMP0074921); De Novo Triacylglycerol Biosynthesis TG(18:1(11Z)/18:3(6Z,9Z,12Z)/20:3(8Z,11Z,14Z)) (SMP0074922); De Novo Triacylglycerol Biosynthesis TG(18:1(11Z)/18:3(6Z,9Z,12Z)/20:4(5Z,8Z,11Z,14Z)) (SMP0074923); De Novo Triacylglycerol Biosynthesis TG(18:1(11Z)/18:3(6Z,9Z,12Z)/20:4(8Z,11Z,14Z,17Z)) (SMP0074924); De Novo Triacylglycerol Biosynthesis TG(18:1(11Z)/18:3(6Z,9Z,12Z)/20:5(5Z,8Z,11Z,14Z,17Z)) (SMP0074925); De Novo Triacylglycerol Biosynthesis TG(18:1(11Z)/18:3(6Z,9Z,12Z)/22:0) (SMP0074926); De Novo Triacylglycerol Biosynthesis TG(18:1(11Z)/18:3(6Z,9Z,12Z)/22:1(13Z)) (SMP0074927); De Novo Triacylglycerol Biosynthesis TG(18:1(11Z)/18:3(6Z,9Z,12Z)/22:2(13Z,16Z)) (SMP0074928); De Novo Triacylglycerol Biosynthesis TG(18:1(11Z)/18:3(6Z,9Z,12Z)/22:4(7Z,10Z,13Z,16Z)) (SMP0074929); De Novo Triacylglycerol Biosynthesis TG(18:1(11Z)/18:3(6Z,9Z,12Z)/22:5(4Z,7Z,10Z,13Z,16Z)) (SMP0074930); De Novo Triacylglycerol Biosynthesis TG(18:1(11Z)/18:3(6Z,9Z,12Z)/22:5(7Z,10Z,13Z,16Z,19Z)) (SMP0074931); De Novo Triacylglycerol Biosynthesis TG(18:1(11Z)/18:3(6Z,9Z,12Z)/22:6(4Z,7Z,10Z,13Z,16Z,19Z)) (SMP0074932); De Novo Triacylglycerol Biosynthesis TG(18:1(11Z)/18:3(6Z,9Z,12Z)/24:0) (SMP0074933); De Novo Triacylglycerol Biosynthesis TG(18:1(11Z)/18:3(6Z,9Z,12Z)/24:1(15Z)) (SMP0074934); De Novo Triacylglycerol Biosynthesis TG(18:1(11Z)/18:3(9Z,12Z,15Z)/18:3(9Z,12Z,15Z)) (SMP0074935); De Novo Triacylglycerol Biosynthesis TG(18:1(11Z)/18:3(9Z,12Z,15Z)/18:4(6Z,9Z,12Z,15Z)) (SMP0074936); De Novo Triacylglycerol Biosynthesis TG(18:1(11Z)/18:3(9Z,12Z,15Z)/20:0) (SMP0074937); De Novo Triacylglycerol Biosynthesis TG(18:1(11Z)/18:3(9Z,12Z,15Z)/20:1(11Z)) (SMP0074938); De Novo Triacylglycerol Biosynthesis TG(18:1(11Z)/18:3(9Z,12Z,15Z)/20:2(11Z,14Z)) (SMP0074939); De Novo Triacylglycerol Biosynthesis TG(18:1(11Z)/18:3(9Z,12Z,15Z)/20:3(5Z,8Z,11Z)) (SMP0074940); De Novo Triacylglycerol Biosynthesis TG(18:1(11Z)/18:3(9Z,12Z,15Z)/20:3(8Z,11Z,14Z)) (SMP0074941); De Novo Triacylglycerol Biosynthesis TG(18:1(11Z)/18:3(9Z,12Z,15Z)/20:4(5Z,8Z,11Z,14Z)) (SMP0074942); De Novo Triacylglycerol Biosynthesis TG(18:1(11Z)/18:3(9Z,12Z,15Z)/20:4(8Z,11Z,14Z,17Z)) (SMP0074943); De Novo Triacylglycerol Biosynthesis TG(18:1(11Z)/18:3(9Z,12Z,15Z)/20:5(5Z,8Z,11Z,14Z,17Z)) (SMP0074944); De Novo Triacylglycerol Biosynthesis TG(18:1(11Z)/18:3(9Z,12Z,15Z)/22:0) (SMP0074945); De Novo Triacylglycerol Biosynthesis TG(18:1(11Z)/18:3(9Z,12Z,15Z)/22:1(13Z)) (SMP0074946); De Novo Triacylglycerol Biosynthesis TG(18:1(11Z)/18:3(9Z,12Z,15Z)/22:2(13Z,16Z)) (SMP0074947); De Novo Triacylglycerol Biosynthesis TG(18:1(11Z)/18:3(9Z,12Z,15Z)/22:4(7Z,10Z,13Z,16Z)) (SMP0074948)